MNXR162335: Beta oxidation (4 cycles) & CYP oxidation of fluvastatin-CoA to des-isoproylpropionic-acid-fluvastatin-CoA in hepatocytes

Reaction: 4 NADH (MNXM10) + 4 acetyl-CoA (MNXM1104266) + NADP(+) (MNXM5) + 2 H2O2 (MNXM732620) + Des-isoproylpropionic-acid-fluvastatin-CoA (MNXM744853) + 2 H2O (WATER) = 4 CoA (MNXM727276) + 2 O2 (MNXM735438) + NADPH (MNXM738702) + Fluvastatin-CoA form (MNXM744700) + 4 NAD(+) (MNXM8)
Not balanced or not checked.
Compounds:
- NADH (MNXM10; chebi:57945), C21H27N7O14P2, charge -2, SMILES NC(=O)C1=CN([C@@H]2O[C@H](COP(=O)([O-])OP(=O)([O-])OC[C@H]3O[C@@H](N4C=NC5=C4N=CN=C5N)[C@H](O)[C@@H]3O)[C@@H](O)[C@H]2O)C=CC1
- acetyl-CoA (MNXM1104266; chebi:57288), C23H34N7O17P3S, charge -4, SMILES CC(=O)SCCNC(=O)CCNC(=O)[C@H](O)C(C)(C)COP(=O)([O-])OP(=O)([O-])OC[C@H]1O[C@@H](N2C=NC3=C2N=CN=C3N)[C@H](O)[C@@H]1OP(=O)([O-])[O-]
- NADP(+) (MNXM5; chebi:58349), C21H25N7O17P3, charge -3, SMILES NC(=O)C1=CC=C[N+]([C@@H]2O[C@H](COP(=O)([O-])OP(=O)([O-])OC[C@H]3O[C@@H](N4C=NC5=C4N=CN=C5N)[C@H](OP(=O)([O-])[O-])[C@@H]3O)[C@@H](O)[C@H]2O)=C1
- H2O2 (MNXM732620; chebi:16240), H2O2, charge 0, SMILES [H]OO[H]
- Des-isoproylpropionic-acid-fluvastatin-CoA (MNXM744853; biggM:profvscoa)
- H2O (WATER; mnx:WATER), H2O, charge 0, SMILES [H]O[H]
- CoA (MNXM727276; chebi:57287), C21H32N7O16P3S, charge -4, SMILES CC(C)(COP(=O)([O-])OP(=O)([O-])OC[C@H]1O[C@@H](N2C=NC3=C2N=CN=C3N)[C@H](O)[C@@H]1OP(=O)([O-])[O-])[C@@H](O)C(=O)NCCC(=O)NCCS
- O2 (MNXM735438; chebi:15379), O2, charge 0, SMILES O=O
- NADPH (MNXM738702; chebi:57783), C21H26N7O17P3, charge -4, SMILES NC(=O)C1=CN([C@@H]2O[C@H](COP(=O)([O-])OP(=O)([O-])OC[C@H]3O[C@@H](N4C=NC5=C4N=CN=C5N)[C@H](OP(=O)([O-])[O-])[C@@H]3O)[C@@H](O)[C@H]2O)C=CC1
- Fluvastatin-CoA form (MNXM744700; biggM:fvscoa)
- NAD(+) (MNXM8; chebi:57540), C21H26N7O14P2, charge -1, SMILES NC(=O)C1=CC=C[N+]([C@@H]2O[C@H](COP(=O)([O-])OP(=O)([O-])OC[C@H]3O[C@@H](N4C=NC5=C4N=CN=C5N)[C@H](O)[C@@H]3O)[C@@H](O)[C@H]2O)=C1

The same reaction in each source database:
- BiGG PROFVSCOAhc (Beta oxidation (4 cycles) & CYP oxidation of fluvastatin-CoA to des-isoproylpropionic-acid-fluvastatin-CoA in hepatocytes): 4 Acetyl-CoA + 2 Hydrogen peroxide + 2 H2O H2O + 4 H+ + 4 Nicotinamide adenine dinucleotide - reduced + Nicotinamide adenine dinucleotide phosphate + Des-isoproylpropionic-acid-fluvastatin-CoA = 4 Coenzyme A + 4 Nicotinamide adenine dinucleotide + Nicotinamide adenine dinucleotide phosphate - reduced + 2 O2 O2 + Fluvastatin-CoA form
